MNXR167095: reaction in the MetaNetX namespace

Reaction: CoA (MNXM727276) + a cardiolipin (MNXM731149) = an acyl-CoA (MNXM729257) + 1'-[1,2-diacyl-sn-glycero-3-phospho],3'-[1-acyl-sn-glycero-3-phospho]-glycerol (MNXM733508)
Not balanced or not checked.
Compounds:
- CoA (MNXM727276; chebi:57287), C21H32N7O16P3S, charge -4, SMILES CC(C)(COP(=O)([O-])OP(=O)([O-])OC[C@H]1O[C@@H](N2C=NC3=C2N=CN=C3N)[C@H](O)[C@@H]1OP(=O)([O-])[O-])[C@@H](O)C(=O)NCCC(=O)NCCS
- a cardiolipin (MNXM731149; chebi:62237), C13H16O17P2*4, charge -2, SMILES [*]C(=O)OC[C@H](COP(=O)([O-])OCC(O)COP(=O)([O-])OC[C@@H](COC([*])=O)OC([*])=O)OC([*])=O
- an acyl-CoA (MNXM729257; chebi:58342), C22H31N7O17P3S*, charge -4, SMILES [*]C(=O)SCCNC(=O)CCNC(=O)[C@H](O)C(C)(C)COP(=O)([O-])OP(=O)([O-])OC[C@H]1O[C@@H](N2C=NC3=C2N=CN=C3N)[C@H](O)[C@@H]1OP(=O)([O-])[O-]
- 1'-[1,2-diacyl-sn-glycero-3-phospho],3'-[1-acyl-sn-glycero-3-phospho]-glycerol (MNXM733508; chebi:64743), C12H17O16P2*3, charge -2, SMILES [*]C(=O)OC[C@@H](O)COP(=O)([O-])OCC(O)COP(=O)([O-])OC[C@@H](COC([*])=O)OC([*])=O

The same reaction in each source database:
- Rhea 35839: 1'-[1,2-diacyl-sn-glycero-3-phospho],3'-[1-acyl-sn-glycero-3-phospho]-glycerol + an acyl-CoA = a cardiolipin + CoA
